# Benzil
KEGG compound C20226
Also called: 1,2-Diphenylethane-1,2-dione

## Properties
- Formula: C14H10O2
- Exact mass: 210.0681
- Mol weight: 210.23

## Reactions
- (S)-Benzoin + NADP+ <=> Benzil + NADPH + H+ (R09932, EC 1.1.1.320)
- (R)-Benzoin + NADP+ <=> Benzil + NADPH + H+ (R09933, EC 1.1.1.321)

## Cross-references
- CAS: 134-81-6
- PubChem: 163311969
